ARHGEF33 (Rho guanine nucleotide exchange factor (GEF) 33)
Signalling relations curated in SPIKE. Organism: Homo sapiens.

Member of: ARHGEFs (family)